Curated chemical-gene interactions, Comparative Toxicogenomics Database
Organism: Homo sapiens

The compound results in increased expression of mRNA:
- CYP1A1, CYP1A2, CYP1B1, CYP2C18, GCLC, GPX1, GSTP1, HMOX1, NQO1, PTGS2 (PMID 16882163)
- CST6, FLG, HRNR, IVL, RPTN, SPRR2A, SPRR2B (PMID 23348739)
- IL1B, NLRP3 (PMID 30698909)
- ALDH3A1 (PMID 32890658)
- CYP2S1 (PMID 12711469)
- RELA (PMID 23227270)

The compound results in increased expression of protein:
- ACTB, CALM1, ETFB, GAPDH, HNRNPA2B1, HSPA1A, LGALS3, MYL6, NME1, PPIB (PMID 18495319)
- CYP1A1, CYP1B1 (PMID 15720126)
- FLG, HRNR (PMID 23348739)
- NLRP3 (PMID 30698909)
- RELA (PMID 23227270)

The compound results in increased activity of protein:
- AHR (PMID 23348739)
- CYP1A1 (PMID 6477826)
- PLA2G4C (PMID 21132278)

The compound results in decreased expression of protein:
- HSPA1A, HSPB1 (PMID 18495319)

The compound affects the localization of protein:
- AHR (PMID 23348739)

The compound results in increased expression of protein modified form:
- CASP1 (PMID 30698909)

The compound results in decreased expression of mRNA:
- GSTA1 (PMID 32890658)

The compound results in increased localization of protein:
- NFE2L2 (PMID 23348739)

Interactions in context:
- AHR protein affects the reaction [the compound results in increased expression of NQO1 mRNA] (PMID 23348739)
- the compound promotes the reaction [Lipopolysaccharides results in increased expression of CASP1 protein] (PMID 30698909)
- Lipopolysaccharides promotes the reaction [the compound results in increased expression of CASP1 protein modified form] (PMID 30698909)
- the compound inhibits the reaction [[IL4 protein co-treated with IL13 protein] results in increased expression of CCL26 mRNA] (PMID 23348739)
- Tretinoin inhibits the reaction [the compound results in increased expression of CYP1A1 mRNA] (PMID 7697808)
- CYP1B1 gene SNP affects the reaction [the compound results in increased abundance of benzo(a)pyrene-7,8-dihydrodiol-9,10-epoxide-DNA] (PMID 27188524)
- EPHX1 gene SNP affects the reaction [the compound results in increased abundance of benzo(a)pyrene-7,8-dihydrodiol-9,10-epoxide-DNA] (PMID 27188524)
- the compound inhibits the reaction [[IL4 protein co-treated with IL13 protein] results in decreased expression of FLG mRNA] (PMID 23348739)
- the compound inhibits the reaction [[IL4 protein co-treated with IL13 protein] results in decreased expression of HRNR mRNA] (PMID 23348739)
- the compound inhibits the reaction [[IL4 protein co-treated with IL13 protein] results in decreased expression of IVL mRNA] (PMID 23348739)
- the compound inhibits the reaction [[IL4 protein co-treated with IL13 protein] results in increased phosphorylation of STAT6 protein] (PMID 23348739)
- Lipopolysaccharides promotes the reaction [the compound results in increased expression of IL1B mRNA] (PMID 30698909)
- MPO gene SNP affects the susceptibility to the compound (PMID 11408343)
- the compound promotes the reaction [Lipopolysaccharides results in increased expression of NLRP3 protein] (PMID 30698909)
- Lipopolysaccharides promotes the reaction [the compound results in increased expression of NLRP3 mRNA] (PMID 30698909)
- Lipopolysaccharides promotes the reaction [the compound results in increased expression of NLRP3 protein] (PMID 30698909)
- PLA2G4C protein affects the reaction [the compound results in increased secretion of Fatty Acids] (PMID 21132278)

Effects on cell and tissue processes:
- the compound inhibits the reaction [[IL4 protein co-treated with IL13 protein] results in increased positive regulation of apoptotic process], in Skin, Keratinocytes (PMID 23348739)
- the compound results in increased positive regulation of cell population proliferation, in Lung, Epithelial Cells, Cell Line (PMID 30698909)
- Lipopolysaccharides promotes the reaction [the compound results in increased positive regulation of cell population proliferation], in Lung, Epithelial Cells, Cell Line (PMID 30698909)
- AHR promotes the reaction [the compound results in increased positive regulation of epidermal cell differentiation], in Skin, Keratinocytes (PMID 23348739)
- the compound results in increased positive regulation of epidermal cell differentiation, in Skin, Keratinocytes (PMID 23348739)
- the compound results in increased positive regulation of reactive oxygen species biosynthetic process, in Bronchi, Epithelial Cells (PMID 32890658)

Compound: Coal Tar (MeSH D003033)
